ESCO1 (Homo sapiens): relations recorded in Recon X
These relations were computed from reaction records, so a cited paper may support only one of the underlying steps.

ESCO1 catalyses a step that follows the step catalysed by ACAA2 [PMID 6361812, 8132483, 14598172, 20195903, 20490924]; ACADM [PMID 6361812, 8132483, 14598172, 20195903, 20490924]; ACSM1 [PMID 3297476, 6361812, 8132483, 11470804, 14598172]; BBOX1 [PMID 6361812, 8132483, 9753662, 14598172]; CPT1A [PMID 44, 3955080, 6361812, 7551818, 7977144, 8132483 and 31 more]; CPT1B [PMID 44, 3955080, 6361812, 7551818, 7977144, 8132483 and 31 more]; CPT1C [PMID 44, 3955080, 6361812, 7551818, 7977144, 8132483 and 31 more]; CPT2 [PMID 44, 3955080, 6361812, 7551818, 7977144, 8132483 and 31 more]; ECHS1 [PMID 6361812, 8132483, 14598172, 20195903, 20490924]; HADH [PMID 6361812, 8132483, 14598172, 20195903, 20490924]; IDH1 [PMID 1735445, 1988962, 2355017, 6361812, 7892212, 8132483 and 1 more]; IDH2 [PMID 1735445, 1988962, 2355017, 6361812, 7892212, 8132483 and 1 more]; SLC22A5 [PMID 6361812, 8132483, 9933568, 12827517, 12883891, 14598172]; SLC25A20 [PMID 6361812, 8132483, 14598172].
ESCO1 catalyses a step that precedes the step catalysed by CPT1A [PMID 6361812, 8132483, 14598172, 18175080, 20591710]; CPT1B [PMID 6361812, 8132483, 14598172, 18175080, 20591710]; CPT1C [PMID 6361812, 8132483, 14598172, 18175080, 20591710]; CPT2 [PMID 6361812, 8132483, 14598172, 18175080, 20591710]; CRAT [PMID 3759988, 6361812, 8132483, 11257506, 14598172]; SLC25A20 [PMID 6361812, 8132483, 14598172]; SPR [PMID 1735445, 1988962, 2355017, 6361812, 7892212, 8132483 and 1 more].
ESCO1 controls transport of the chemical (R)-carnitine [PMID 6361812, 8132483, 14598172]; butyryl-CoA(4-) [PMID 6361812, 8132483, 14598172].